# mmu-miR-339-5p

Organism: Mus musculus
Source: miRTarBase
Content: experimentally tested microRNA to target interactions; genes are those of the organism named

Repressed targets with strong evidence (3):
- Bace1 (beta-site APP cleaving enzyme 1): ELISA, Immunohistochemistry, qRT-PCR, Western blot (site UUUUCCCCAUUUCUUUACAGGGC); Immunohistochemistry, Western blot (site ACAGGG); PMID 26345540, 27618097
- Kdm6b (KDM1 lysine (K)-specific demethylase 6B): Luciferase reporter assay, qRT-PCR, Western blot (site CTAGTCCGCCCACGCTGGGCGCGGCGGGGCCACCAGCACACGCCTA); PMID 20833714
- Zfp689 (zinc finger protein 689): Luciferase reporter assay, qRT-PCR, Western blotting; PMID 31588120

Weak evidence from HITS-CLIP, PMID 19536157 (1):
Rhbdl3

Weak evidence from HITS-CLIP, PMID 21258322 (179):
2010315B03Rik, 4930519G04Rik, 6030458C11Rik, 9330159F19Rik, Abcc9, Abt1, Acer1, Aco1, Adra2b, Agl, Ajuba, Akap8, Aqp7, B4galnt2, Bach2, Bloc1s3, C5ar2, Ca8, Ca9, Cbfa2t2, Cbln3, Ccdc127, Ccl9, Cdk7, Cdr2l,
Cenpl, Cep97, Cercam, Cflar, Cracr2b, Csrnp3, Ctsa, Cyb5d2, Cybrd1, Dars2, Dclre1c, Ddo, Ddx19b, Decr2, Dhrs7b, Dhx37, Disp3, Dnajc1, Dnase2a, Dqx1, Dusp3, Ecm2, Efr3b, Elmo2, Eno2,
Epb42, Ercc6, Exosc1, Exosc4, Fam219b, Fam227a, Fnip2, Foxl1, Gaa, Gdpgp1, Gfpt1, Gls, Gm4925, Gmeb1, Gng2, Gnl3l, Grap2, Gtpbp3, Ifnar1, Ift56, Il1rl1, Irak2, Isg20l2, Iws1, Kcnk6,
Kif24, Klhl41, Knop1, Lars2, Lats1, Lpp, Lrrn4cl, Man2a2, Mbd4, Mcc, Mcm5, Mdc1, Med18, Mfap1a, Mfn1, Mfsd11, Mga, Mmp25, Mroh1, Nip7, Nkiras1, Nrcam, Ocln, Ogfod1, Ooep,
Osbpl8, Oscp1, P2ry4, Pafah1b2, Parp11, Paxip1, Pex13, Plek, Pnpla3, Ppih, Prdx1, Psmb11, Ptk6, Ptpn2, Pycr1, Rab11b, Rac2, Rad1, Ramp1, Ranbp3l, Rbm11, Rbm34, Rbm8a, Rfxank, Rinl,
Ripor2, Rmi2, Rnd1, Samd8, Senp5, Sgms2, Siglece, Siral2, Slc15a1, Slc2a4, Slc35e1, Slc35e2, Slc8b1, Smad9, Smco1, Smtnl2, Sox7, Spib, Stom, Ston2, Strbp, Syt15, Tbl1xr1, Tcf25, Tex9,
Tfam, Tigd3, Tmem263, Tox4, Trim27, Trmt10a, Tspan13, Ttc23, Ttyh1, Ube2j2, Ube2v2, Usp45, Utp15, Vamp3, Vsig10, Wipf2, Xkrx, Xrcc2, Zbtb6, Zbtb8a, Zdhhc3, Zfp317, Zfp345, Zfp354a, Zfp398,
Zfp446, Zfp799, Zmat3, Zyg11b

Weak evidence from HITS-CLIP, PMID 23142080 (1):
Kif21b

Weak evidence from HITS-CLIP, PMID 23597149 (9):
Cd93, Gjc3, Grin2b, Polr1b, Ppm1k, Sc5d, Slc25a42, Timmdc1, Zbtb44

Weak evidence from HITS-CLIP, PMID 25083871 (27):
Mmachc, Nsl1, Cdk8, Tstd2, Bpnt1, Mzt1, Etv6, Kif3a, Stam, Agtrap, Ereg, Gal3st3, Senp1, Pgpep1, Zbtb8b, Mrpl35, Arhgap19, Gata1, Nosip, Zfp729a, Cts8, Zfp780b, Slc6a20b, Fadd, Lyrm9,
Hapln4, Tnfrsf10b
